RHEA:17365: ABC-type Mn(2+) transporter

Enzyme classification: EC 7.2.2.5, ABC-type Mn(2+) transporter
Equation: Mn(2+)(out) + ATP + H2O = Mn(2+)(in) + ADP + phosphate + H(+)
Left side:
- Mn(2+) [manganese(2+)] (outside): CHEBI:29035; formula Mn, charge 2; SMILES [Mn+2]
- ATP [ATP(4−)]: CHEBI:30616; formula C10H12N5O13P3, charge -4; SMILES Nc1ncnc2c1ncn2[C@@H]1O[C@H](COP(=O)([O-])OP(=O)([O-])OP(=O)([O-])[O-])[C@@H](O)[C@H]1O
- H2O [water]: CHEBI:15377; formula H2O, charge 0; SMILES O
Right side:
- Mn(2+) [manganese(2+)] (inside): CHEBI:29035; formula Mn, charge 2; SMILES [Mn+2]
- ADP [ADP(3−)]: CHEBI:456216; formula C10H12N5O10P2, charge -3; SMILES Nc1ncnc2c1ncn2[C@@H]1O[C@H](COP(=O)([O-])OP(=O)([O-])[O-])[C@@H](O)[C@H]1O
- phosphate [hydrogenphosphate]: CHEBI:43474; formula HO4P, charge -2; SMILES O=P([O-])([O-])O
- H(+) [hydron]: CHEBI:15378; formula H, charge 1; SMILES [H+]
Reaction SMILES (left to right): [Mn+2].NC1=NC=NC2=C1N=CN2[C@@H]1O[C@H](COP(=O)([O-])OP(=O)([O-])OP(=O)([O-])[O-])[C@@H](O)[C@H]1O.[H]O[H]>>[Mn+2].NC1=NC=NC2=C1N=CN2[C@@H]1O[C@H](COP(=O)([O-])OP(=O)([O-])[O-])[C@@H](O)[C@H]1O.O=P([O-])([O-])O.[H+]
Status: approved, transport across a membrane, chemically balanced.
Gene Ontology function: GO:0015410 ABC-type manganese transporter activity
Cross-references: Reactome R-HSA-5692462.2; MetaCyc 3.6.3.35-RXN

Enzymes curated in Swiss-Prot (1 proteins, 1 organisms):
- Streptococcus gordonii: scaC, Manganese import ATP-binding protein ScaC (P42360; experimental; PMID:9440518)

Literature: PMID:23482562, PMID:9440518
